Pathway figure: Diagrams of Notch and Wnt pathways
Paper: The interaction of Notch and Wnt signaling pathways in vertebrate regeneration. Junying Gao, et al. Cell Regen. 2021 Dec;10:11. PMC8012441, F1
Automatic matches of the figure's words to Mus musculus gene names (unchecked): Apc, Ctnnb1, Csl

Caption: The diagrams of Notch and Wnt pathways. a The Notch receptor and ligand are localized at the plasma membranes of neighboring cells. Their binding triggers the sequential cleavage of Notch receptor by ADAM family of metalloproteases and γ-secretase, leading to the release of Notch intracellular domain (NICD), which translocates into the nucleus and facilitates the CSL (CBF1/Su(H)/LAG1) transcription factor, along with the coactivator Mastermind-like (MAML), to activate the transcription of target genes. b Without Wnt ligand, β-catenin is hyperphosphorylated within a cytoplasmic destruction complex including Dishevelled (Dvl), Axin, casein kinase 1 (CK1), Adenomatous Polyposis Coli (APC) and glycogen synthase kinase 3 (GSK3), and then degraded via the ubiquitin/proteasome pathway. When Wnt ligand binds to a seven-pass transmembrane receptor Frizzled (Fz) and a single-pass transmembrane co-receptor low-density lipoprotein receptor-related protein (LRP), the Dvl/Axin/CK1/APC/GSK3 complex is dissociated, allowing β-catenin to accumulate in the cytoplasm and subsequently translocate into the nucleus, where β-catenin interacts with transcriptional factors, such as lymphoid enhancer-binding factor1/T cell-specific transcription factor (LEF/TCF), to induce the expression of target genes
